Calcitriol
Ciona intestinalis, Comparative Toxicogenomics Database, MeSH D002117

Calcitriol results in increased activity of protein:
- VDR-B (PMID 17997857)
